Camphor
organism not stated, Comparative Toxicogenomics Database, MeSH D002164

Camphor binds to protein:
- CYP2B6 (PMID 29723517)

Interactions in context:
- Camphor binds to and results in decreased activity of TRPA1 protein (PMID 19845671, 21466812)
- Camphor binds to and results in increased activity of TRPV1 protein (PMID 16617338)
- Camphor binds to and results in increased activity of TRPV3 protein (PMID 16617338)
